Galactose metabolism (pathway)

ModelSEED model template for Gram-negative bacteria, version 7. Each reaction is followed by the functional roles that bring it into a model.

UDP-galactose <=> UDP-D-galacto-1,4-furanose (rxn00358; conditional)
  requires: UDP-galactopyranose mutase (EC 5.4.99.9)
H2O + Galactosylglycerol <=> Glycerol + Galactose (rxn00819; conditional)
  requires: Alpha-galactosidase (EC 3.2.1.22) OR Alpha-galactosidase precursor (EC 3.2.1.22)
NAD + Galactose <=> NADH + H+ + D-Galactono-1,4-lactone (rxn00810; conditional)
  requires: D-galactose 1-dehydrogenase (EC 1.1.1.48) OR galactose 1-dehydrogenase (EC 1.1.1.48)
H2O + D-Galactono-1,4-lactone <=> H+ + D-Galactonate (rxn02174; conditional)
D-Galactonate => H2O + 2-Dehydro-3-deoxy-D-galactonate (rxn02173; conditional)
  requires: Galactonate dehydratase (EC 4.2.1.6)
ATP + 2-Dehydro-3-deoxy-D-galactonate => ADP + H+ + 2-Dehydro-3-deoxy-D-galactonate 6-phosphate (rxn02429; conditional)
  requires: 2-dehydro-3-deoxygalactonokinase (EC 2.7.1.58)
2-Dehydro-3-deoxy-D-galactonate 6-phosphate <=> Pyruvate + Glyceraldehyde3-phosphate (rxn00783; conditional)
  requires: 2-dehydro-3-deoxyphosphogalactonate aldolase (EC 4.1.2.21) OR 2-dehydro-3-deoxy-phosphogluconate/2-dehydro-3-deoxy-6-phosphogalactonate aldolase (EC 4.1.2.55)
D-Tagatose 1,6-biphosphate <=> Glycerone-phosphate + Glyceraldehyde3-phosphate (rxn00787; conditional)
  requires: Tagatose 1,6-bisphosphate aldolase (EC 4.1.2.40) OR D-tagatose-1,6-bisphosphate aldolase subunit KbaY (EC 4.1.2.40) OR Tagatose-1,6-bisphosphate aldolase GatY (EC 4.1.2.40) OR D-tagatose-1,6-bisphosphate aldolase subunit KbaZ
H2O + Epimelibiose <=> Galactose + D-Mannose (rxn00977; conditional)
  requires: Alpha-galactosidase (EC 3.2.1.22) OR Alpha-galactosidase precursor (EC 3.2.1.22)
NADP + Galactose <=> NADPH + H+ + D-Galactono-1,5-lactone (rxn00812; conditional)
  requires: galactose 1-dehydrogenase (NADP+) (EC 1.1.1.120)
NAD + Galactose <=> NADH + H+ + D-Galactono-1,5-lactone (rxn12185; conditional)
  requires: aldose 1-dehydrogenase (EC 1.1.1.121)
H2O + Melibiitol <=> Galactose + Sorbitol (rxn02093; conditional)
  requires: Alpha-galactosidase (EC 3.2.1.22) OR Alpha-galactosidase precursor (EC 3.2.1.22)
NADP + Galactose <=> NADPH + H+ + D-Galactono-1,4-lactone (rxn00813; conditional)
  requires: galactose 1-dehydrogenase (NADP+) (EC 1.1.1.120) OR D-galactose 1-dehydrogenase (EC 1.1.1.48)
H+ + N-Acetyl-D-chondrosamine + Protein N-pros-phosphohistidine <=> N-Acetyl-D-galactosamine 6-phosphate + Protein histidine (rxn11878; conditional)
H2O + N-Acetyl-D-galactosamine 6-phosphate <=> Acetate + D-Galactosamine 6-phosphate (rxn03504; conditional)
  requires: N-acetylglucosamine-6-phosphate deacetylase (EC 3.5.1.25) OR N-acetylgalactosamine-6-phosphate deacetylase (EC 3.5.1.25) OR N-acetylgalactosamine-6-phosphate deacetylase
H2O + D-Galactosamine 6-phosphate <=> NH3 + H+ + D-Tagatose 6-phosphate (rxn11877; conditional)
  requires: Galactosamine-6-phosphate isomerase [deaminating]
ATP + D-Tagatose 6-phosphate <=> ADP + H+ + D-Tagatose 1,6-biphosphate (rxn02314; conditional)
  requires: 6-phosphofructokinase class II (EC 2.7.1.11) OR 6-phosphofructokinase (EC 2.7.1.11) OR Tagatose-6-phosphate kinase (EC 2.7.1.144)
CTP + D-Tagatose 6-phosphate => H+ + CDP + D-Tagatose 1,6-biphosphate (rxn02315; conditional)
  requires: 6-phosphofructokinase class II (EC 2.7.1.11) OR 6-phosphofructokinase (EC 2.7.1.11)
UTP + D-Tagatose 6-phosphate => UDP + H+ + D-Tagatose 1,6-biphosphate (rxn02316; conditional)
  requires: 6-phosphofructokinase class II (EC 2.7.1.11) OR 6-phosphofructokinase (EC 2.7.1.11)
ITP + D-Tagatose 6-phosphate <=> H+ + IDP + D-Tagatose 1,6-biphosphate (rxn02317; conditional)
  requires: 6-phosphofructokinase class II (EC 2.7.1.11) OR 6-phosphofructokinase (EC 2.7.1.11)
H+ + D-Chondrosamine + Protein N-pros-phosphohistidine <=> D-Galactosamine 6-phosphate + Protein histidine (rxn11879; conditional)
D-Glucose + UDP-galactose <=> UDP + LACT (rxn00356; conditional)
LACT + Protein N-pros-phosphohistidine <=> Lactose-6-phosphate + Protein histidine (rxn06677; conditional)
  requires: PTS system, lactose-specific IIA component (EC 2.7.1.207) AND PTS system, lactose-specific IIB component (EC 2.7.1.207)
H2O + Lactose-6-phosphate => beta-D-Glucose + 6-Phospho-D-galactose (rxn02332; conditional)
  requires: 6-phospho-beta-galactosidase (EC 3.2.1.85)
6-Phospho-D-galactose <=> D-Tagatose 6-phosphate (rxn02318; conditional)
  requires: Galactose-6-phosphate isomerase, LacA subunit (EC 5.3.1.26) OR Galactose-6-phosphate isomerase, LacB subunit (EC 5.3.1.26)
ATP + D-Tagatose => ADP + H+ + D-Tagatose 6-phosphate (rxn02094; conditional)
  requires: D-tagatose 6-kinase (EC 2.7.1.101)
NAD + Galactitol 1-phosphate <=> NADH + H+ + D-Tagatose 6-phosphate (rxn03856; conditional)
  requires: Galactitol-1-phosphate 5-dehydrogenase (EC 1.1.1.251)
H2O + Sucrose => D-Glucose + D-Fructose (rxn00575; conditional)
  requires: beta-fructofuranosidase (EC 3.2.1.26) AND Sucrose-6-phosphate hydrolase (EC 3.2.1.26)
H2O + O2 + Galactose => H2O2 + H+ + D-Galactonate (rxn00814; conditional)
  requires: Galactose oxidase precursor (EC 1.1.3.9) OR galactose oxidase (EC 1.1.3.9)
H2O + Melibiose <=> D-Glucose + Galactose (rxn00817; conditional)
  requires: Alpha-galactosidase (EC 3.2.1.22)
NADH + H+ + Galactose <=> NAD + Dulcose (rxn11551; conditional)
NAD + Dulcose <=> NADH + H+ + D-Tagatose (rxn02095; conditional)
  requires: galactitol 2-dehydrogenase (EC 1.1.1.16)
H2O + Melitose => Sucrose + Galactose (rxn00818; conditional)
  requires: Alpha-galactosidase (EC 3.2.1.22)
Sucrose + Galactinol <=> L-Inositol + Melitose (rxn01738; conditional)
UDP-galactose + L-Inositol <=> UDP + Galactinol (rxn00888; conditional)
  requires: monoterpenol beta-glucosyltransferase (EC 2.4.1.127)
H2O + Galactinol <=> Galactose + L-Inositol (rxn00890; conditional)
  requires: Alpha-galactosidase (EC 3.2.1.22) OR Alpha-galactosidase precursor (EC 3.2.1.22)
NADPH + H+ + Galactose <=> NADP + Dulcose (rxn11552; conditional)
  requires: aldehyde reductase (EC 1.1.1.21)
Dulcose + Protein N-pros-phosphohistidine <=> Galactitol 1-phosphate + Protein histidine (rxn06934; conditional)
H2O + Melitose => D-Fructose + Melibiose (rxn01737; conditional)
  requires: Sucrose-6-phosphate hydrolase (EC 3.2.1.26)
H2O + Manninotriose => Galactose + Melibiose (rxn03838; conditional)
  requires: Alpha-galactosidase (EC 3.2.1.22)
Galactose <=> alpha-D-Galactose (rxn40368; conditional)
  requires: Aldose 1-epimerase (EC 5.1.3.3)
Melitose + Galactinol <=> L-Inositol + Stachyose (rxn02451; conditional)
H2O + Stachyose => Galactose + Melitose (rxn02596; conditional)
  requires: Alpha-galactosidase (EC 3.2.1.22) OR Alpha-galactosidase precursor (EC 3.2.1.22)
H2O + LACT <=> Galactose + alpha-D-Glucose (rxn15230; conditional)
  requires: Beta-galactosidase (EC 3.2.1.23)
H2O + Stachyose <=> D-Fructose + Manninotriose (rxn02597; conditional)
  requires: Sucrose-6-phosphate hydrolase (EC 3.2.1.26) OR beta-fructofuranosidase (EC 3.2.1.26)
2-Dehydro-3-deoxy-D-galactonate <=> Pyruvate + D-Glyceraldehyde (rxn40366; conditional)
  requires: 2-dehydro-3-deoxy-phosphogluconate/2-dehydro-3-deoxy-6-phosphogalactonate aldolase (EC 4.1.2.55)